Tcrd-V3 (MGI:MGI:98617)
Organism: Mus musculus
Type: Gene Ontology causal activity model

Annotated activities:
- Tcrd-V3 has MHC protein binding [author statement supported by traceable reference: PMID 11034374]
- Tcrd-V3 has peptide antigen binding [author statement supported by traceable reference: PMID 11034374]